eniporide
Homo sapiens, Comparative Toxicogenomics Database, MeSH C118397

Eniporide results in decreased activity of protein:
- SLC9A1 (PMID 12223226)
